Automatic matches of the figure's words to Homo sapiens gene names (unchecked): MTOR, ATG13, ATG16L1, ATG12, ATG5
Automatic matches of the figure's words to Mus musculus gene names (unchecked): Mtor, Atg13, Atg16l1, Atg12, Atg5

Caption: Sodium fluoride induces autophagy in mammalian mice spleen. NaF can induce the splenocyte autophagy by inhibiting the PI3K and mTOR activity, which in turn enhanced ULK1 and Atg13 expression levels, and then increased LC3, Beclin1, Atg16L1, Atg12, Atg5 expression levels, and reduced p62 expression level.
Paper: Sodium fluoride induces splenocyte autophagy via the mammalian targets of rapamycin (mTOR) signaling pathway in growing mice. Ping Kuang, et al. Aging (Albany NY). 2018 Jul;10(7):1649-1665. PMC6075432, F14
Pathway figure: Sodium fluoride induces autophagy in mammalian mice spleen
